Reaction: H+ + NADPH + dTDP 1-ester with (6R)-5,6-dihydro-4-hydroxy-6-methyl-5-oxo-2H-pyran <-> NADP+ + dTDP-4-oxo-2,6-dideoxy-D-glucose (SABIO-RK)